A lipid-related gene of Macaca mulatta (LIPID MAPS Proteome Database).

KEGG pathways: Glycosphingolipid biosynthesis - globo series; Glycosphingolipid biosynthesis, globo-series, LacCer => Gb4Cer; Metabolic pathways
GO function: UDP-galactose:beta-N-acetylglucosamine beta-1,3-galactosyltransferase activity (IEA)
GO process: oligosaccharide biosynthetic process (IEA); protein glycosylation (IEA)
GO component: Golgi apparatus (IEA); integral component of membrane (IEA)
Domains: Glycosyl transferase, family 31

Together, these records describe B3GALNT1, beta-1,3-N-acetylgalactosaminyltransferase 1 (globoside blood group) (Macaca mulatta).